A compound

## Properties
* Formula: C20H34O3
* Exact mass: 322.2508
* Mol weight: 322.48

## Reactions
* Cyclooctat-9-ene-5,7-diol + Reduced acceptor + Oxygen <=> this compound + Acceptor + H2O (R12178, EC 1.14.99.62)

## Pathways
* Biosynthesis of various other secondary metabolites (map00997)
* Metabolic pathways (map01100)
* Biosynthesis of secondary metabolites (map01110)

## Modules
* Cyclooctatin biosynthesis, dimethylallyl-PP + isopentenyl-PP => this compound (M00921)

## Classification
* Secondary metabolites in pathway maps [br08011.html] > Biosynthetic pathways and modules of secondary metabolites

This compound is Cyclooctatin.
KEGG compound C21979
Also called: Cycloctat-9-ene-5,7,18-triol

## Cross-references
* CAS: 139552-97-9
* PubChem: 376219012
